Mercaptoethanol
Oryctolagus cuniculus, Comparative Toxicogenomics Database, MeSH D008623

Interactions in context:
- [GAPDH protein co-treated with acetyl phosphate co-treated with NAD co-treated with Mercaptoethanol] results in increased reduction of sodium arsenate analog (PMID 19474219)
